AMP biosynthesis via de novo pathway in Staphylococcus aureus (strain MRSA252)

Class: Purine metabolism

Sub-pathway: AMP from IMP
Step 1 of 2: Adenylosuccinate synthetase, gene purA (SAR0017), UniProt Q6GKS8, EC 6.3.4.4
  IMP + L-aspartate + GTP = N(6)-(1,2-dicarboxyethyl)-AMP + GDP + phosphate + 2 H(+) [RHEA:15753]
  Cofactors: Mg(2+)
  Location: Cytoplasm
  Function: Plays an important role in the de novo pathway of purine nucleotide biosynthesis. Catalyzes the first committed step in the biosynthesis of AMP from IMP.
  Evidence for the pathway: by sequence model
Step 2 of 2: Adenylosuccinate lyase, gene purB (SAR2000), UniProt Q6GFE9, EC 4.3.2.2
  N(6)-(1,2-dicarboxyethyl)-AMP => fumarate + AMP [RHEA:16853]
  (2S)-2-[5-amino-1-(5-phospho-beta-D-ribosyl)imidazole-4-carboxamido]succinate => 5-amino-1-(5-phospho-beta-D-ribosyl)imidazole-4-carboxamide + fumarate [RHEA:23920]
